ATP5C1: innate immunity interactions
Curated in InnateDB. Organism: Homo sapiens.

ADRB2 interacts with ATP5C1 (physical association). affinity chromatography technology, epithelial cell, embryonic kidney cell line, PMID 23798571
APP interacts with ATP5C1 (physical association). protein array, PMID 21832049
EZH2 interacts with ATP5C1 (physical association). anti bait coimmunoprecipitation, epithelial cell, prostate gland, PMID 24457600; affinity chromatography technology, PMID 24457600
RNF2 interacts with ATP5C1 (physical association). anti bait coimmunoprecipitation, epithelial cell, prostate gland, PMID 24457600; affinity chromatography technology, PMID 24457600
SUZ12 interacts with ATP5C1 (physical association). anti bait coimmunoprecipitation, epithelial cell, prostate gland, PMID 24457600; affinity chromatography technology, PMID 24457600